Text mining of the figure suggests these Homo sapiens genes: CBL, SOS1, NF1, GRB2, SHOC2, CS, BRAF, RAF1, SPRED1, TSC2, MTOR
Text mining of the figure suggests these Mus musculus genes: Cbl, Sos1, Nf1, Grb2, Shoc2, ras, Cs, Braf, Raf1, Spred1, Tsc2, Mtor

Caption: The Rasopathy disorder associated with each gene is indicated in red. Positive regulatory interactions are indicated with black arrows, and negative regulatory interactions are indicated with black blunted arrows. CFCS, Cardiofaciocutaneous Syndrome; CS, Costello Syndrome; LS, LEOPARD Syndrome, NF1, Neurofibromatosis type 1; NFLS, Neurofibromatosis type 1–Like Syndrome; NFNS, Neurofibromatosis-NS; NS, Noonan Syndrome; NS/LAH, Noonan-like Syndrome with Loose Anagen Hair; RTK, Receptor Tyrosine Kinase; WS, Watson Syndrome.
Paper: PTPN11-Associated Mutations in the Heart: Has LEOPARD changed its RASpots?. Jessica Lauriol, et al. Trends Cardiovasc Med. ;21(4):97-104. PMC3372917, F1
Pathway figure: PTPN11-Associated Mutations in the Heart: Has LEOPARD changed its RASpots?
